EC 5.4.99.B40: astertarone A synthase (BRENDA)

Jin, J.; Moore, M.K.; Wilson, W.K.; Matsuda, S.P.T. Astertarone A synthase from chinese cabbage does not produce the C4-epimer mechanistic insights (2018), Org. Lett., 20, 1802-1805 .
Organisms: Brassica rapa subsp. pekinensis
Protein: M4ETQ3
Reaction and mechanism: (3S)-2,3-epoxy-2,3-dihydrosqualene = astertarone A (reaction mechanism via intermediate forms dammarenyl cation, C-4 cation, and enol form, overview)
Natural substrates and products: (3S)-2,3-epoxy-2,3-dihydrosqualene -> astertarone A; the Brassica rapa oxidosqualene cyclase Bra032185 produces 60% astertarone A and 20 minor triterpenes (0.1-11%), i.e. butyrospermol (11.4%), euphol (8.6%), dammar-21-ene-3beta,18(S)-diol (6.7%), boeticol (4.2%), dammar-21-ene-3beta,18(R)-diol (1.8%), isoeuphol (1.4%), dammar-18(28)-21-dien-3-beta-ol (1.2%), camelliol C (1.0%), and below 1% of isohelianol, 9alphaH-polypoda-7,13E,17E,21-tetraenol, isotirucallol, (20R)--dammara-12,21-dien-3beta-ol, 9alphaH-polypoda-8(26),13E,17E,21-tetraenol, 14-epiarabindiol, (18S)-dammara-12,21-dien-3beta-ol, dammara-18(19)Z-21-dien-3beta-ol, and dammara-18(19)E,21-dien-3-beta-ol
Function: evolution (the enzyme is a terpene cyclase/mutase family member, phylogenetic tree); comparison of active-site residues
Cloning: gene bra032185, DNA and amino acid sequence analysis, sequence comparisons, and phylogenetic analysis
Names used: Bra032185